Signature pathway expression of xylose utilization in the genetically engineered industrial yeast Saccharomyces cerevisiae
Signature pathway expression of xylose utilization in the genetically engineered industrial yeast Saccharomyces cerevisiae. Quanzhou Feng, et al. PLoS One. 2018;13(4):e0195633. PMC5886582, F1

A schematic illustration of typical xylose metabolic pathways applied for genetic engineering of Saccharomyces cerevisiae. Enzyme-encoding genes and EC numbers are presented as follows: xylose reductase (XYL1, EC1.1.1.21), non-specific aldose reductase (ns-XR), xylitol dehydrogenase (XYL2, EC1.1.1.9), xylulokinase (XKS1, EC2.7.1.17), and xylose isomerase (XI/YXI, EC5.3.1.5).
